Relations of Homo sapiens ANKRD2 in PhosphoSitePlus, through Pathway Commons

ANKRD2 has its phosphorylation controlled by AKT2 [PMID 19764811, 20736484, 21737686, 22617229, 22673903, 28615162].